Vehicle Emissions (part 11 of 15)
Homo sapiens, Comparative Toxicogenomics Database, MeSH D001335

- oxidized-L-alpha-1-palmitoyl-2-arachidonoyl-sn-glycero-3-phosphorylcholine promotes the reaction [Vehicle Emissions affects the expression of SELS mRNA] (PMID 17655762)
- Vehicle Emissions promotes the reaction [oxidized-L-alpha-1-palmitoyl-2-arachidonoyl-sn-glycero-3-phosphorylcholine affects the expression of SELS mRNA] (PMID 17655762)
- [Vehicle Emissions results in increased abundance of Particulate Matter] which results in decreased expression of SEMA3B mRNA (PMID 36877189, 38156290)
- [Vehicle Emissions results in increased abundance of Particulate Matter] which affects the expression of SEMA4A mRNA (PMID 36877189)
- 2-methyl-2H-pyrazole-3-carboxylic acid (2-methyl-4-o-tolylazophenyl)amide inhibits the reaction [Vehicle Emissions results in decreased expression of SENP1 mRNA] (PMID 28655636)
- [Vehicle Emissions results in increased abundance of Particulate Matter] which results in increased expression of SENP6 mRNA (PMID 36877189)
- 2-methyl-2H-pyrazole-3-carboxylic acid (2-methyl-4-o-tolylazophenyl)amide inhibits the reaction [Vehicle Emissions results in increased expression of SEPTIN5 mRNA] (PMID 28655636)
- [Vehicle Emissions results in increased abundance of Particulate Matter] which results in decreased expression of SEPTIN5 mRNA (PMID 36877189)
- [Vehicle Emissions results in increased abundance of Particulate Matter] which results in increased expression of SERGEF mRNA (PMID 36877189)
- [Vehicle Emissions results in increased abundance of Particulate Matter] which results in decreased expression of SERPINB2 mRNA (PMID 36877189)
- [Vehicle Emissions results in increased abundance of Particulate Matter] which results in increased expression of SERPINB2 mRNA (PMID 29751765, 38156290)
- [Vehicle Emissions results in increased abundance of Particulate Matter] which results in decreased expression of SERPINB8 mRNA (PMID 36877189)
- [Vehicle Emissions results in increased abundance of Particulate Matter] which results in increased expression of SERPINE1 mRNA (PMID 38156290)
- [Vehicle Emissions results in increased abundance of Particulate Matter] which results in decreased expression of SERPINE2 mRNA (PMID 36877189)
- [Vehicle Emissions results in increased abundance of Particulate Matter] which results in increased expression of SESN1 mRNA (PMID 36877189)
- [Vehicle Emissions results in increased abundance of Particulate Matter] which results in increased expression of SETBP1 mRNA (PMID 36877189)
- [Vehicle Emissions results in increased abundance of Particulate Matter] which results in increased expression of SETD5 mRNA (PMID 36877189)
- 2-methyl-2H-pyrazole-3-carboxylic acid (2-methyl-4-o-tolylazophenyl)amide inhibits the reaction [Vehicle Emissions results in increased expression of SETD7 mRNA] (PMID 28655636)
- [Vehicle Emissions results in increased abundance of Particulate Matter] which results in increased expression of SETDB1 mRNA (PMID 36877189)
- [Vehicle Emissions results in increased abundance of Particulate Matter] which results in decreased expression of SFTA1P mRNA (PMID 38156290)
- [Vehicle Emissions results in increased abundance of Particulate Matter] which results in decreased expression of SFTPC protein (PMID 34852269)
- [[Vehicle Emissions results in increased abundance of Air Pollutants] which results in increased abundance of Carbon Monoxide] which results in increased expression of SFTPD protein (PMID 37141245)
- [[Vehicle Emissions results in increased abundance of Air Pollutants] which results in increased abundance of Nitrogen Dioxide] which results in increased expression of SFTPD protein (PMID 37141245)
- [[Vehicle Emissions results in increased abundance of Air Pollutants] which results in increased abundance of Particulate Matter] which results in increased expression of SFTPD protein (PMID 37141245)
- [[Vehicle Emissions results in increased abundance of Air Pollutants] which results in increased abundance of Soot] which results in increased expression of SFTPD protein (PMID 37141245)
- [Vehicle Emissions results in increased abundance of Particulate Matter] which results in increased expression of SGK3 mRNA (PMID 36877189)
- oxidized-L-alpha-1-palmitoyl-2-arachidonoyl-sn-glycero-3-phosphorylcholine promotes the reaction [Vehicle Emissions affects the expression of SH3GLB1 mRNA] (PMID 17655762)
- Vehicle Emissions promotes the reaction [oxidized-L-alpha-1-palmitoyl-2-arachidonoyl-sn-glycero-3-phosphorylcholine affects the expression of SH3GLB1 mRNA] (PMID 17655762)
- [Vehicle Emissions results in increased abundance of Particulate Matter] which results in increased expression of SH3YL1 mRNA (PMID 36877189)
- [Vehicle Emissions results in increased abundance of Particulate Matter] which results in decreased expression of SHANK2 mRNA (PMID 36877189)
- [Vehicle Emissions results in increased abundance of Particulate Matter] which results in increased expression of SHISA2 mRNA (PMID 38156290)
- [Vehicle Emissions results in increased abundance of Particulate Matter] which results in increased expression of SHISA5 mRNA (PMID 36877189)
- [Vehicle Emissions results in increased abundance of Particulate Matter] which results in increased expression of SHMT2 mRNA (PMID 36877189)
- [Allergens co-treated with Vehicle Emissions] results in increased expression of SIGIRR mRNA (PMID 27283384)
- [[Vehicle Emissions results in increased abundance of Particulate Matter] which co-treated with Allergens] results in increased expression of SIGLEC10 mRNA (PMID 38851342)
- oxidized-L-alpha-1-palmitoyl-2-arachidonoyl-sn-glycero-3-phosphorylcholine promotes the reaction [Vehicle Emissions affects the expression of SIL1 mRNA] (PMID 17655762)
- Vehicle Emissions promotes the reaction [oxidized-L-alpha-1-palmitoyl-2-arachidonoyl-sn-glycero-3-phosphorylcholine affects the expression of SIL1 mRNA] (PMID 17655762)
- [Vehicle Emissions results in increased abundance of Particulate Matter] which results in increased expression of SIPA1L1 mRNA (PMID 36877189)
- oxidized-L-alpha-1-palmitoyl-2-arachidonoyl-sn-glycero-3-phosphorylcholine promotes the reaction [Vehicle Emissions affects the expression of SIRPA mRNA] (PMID 17655762)
- Vehicle Emissions promotes the reaction [oxidized-L-alpha-1-palmitoyl-2-arachidonoyl-sn-glycero-3-phosphorylcholine affects the expression of SIRPA mRNA] (PMID 17655762)
- [Vehicle Emissions results in increased abundance of Particulate Matter] which results in decreased phosphorylation of SIRT1 protein (PMID 34852269)
- [[Vehicle Emissions results in increased abundance of Air Pollutants] which results in increased abundance of Nitrogen Dioxide] which affects the methylation of SKAP2 gene (PMID 38573328)
- [Vehicle Emissions results in increased abundance of Particulate Matter] which results in increased expression of SKP1 mRNA (PMID 36877189)
- [Allergens co-treated with Vehicle Emissions] results in decreased expression of SLAMF7 mRNA (PMID 27283384)
- [Vehicle Emissions results in increased abundance of Particulate Matter] which results in increased expression of SLC12A7 mRNA (PMID 38156290)
- [Vehicle Emissions results in increased abundance of Particulate Matter] which results in decreased expression of SLC16A1 mRNA (PMID 36877189)
- [Vehicle Emissions results in increased abundance of Particulate Matter] which results in increased expression of SLC22A23 mRNA (PMID 36877189)
- [Vehicle Emissions results in increased abundance of Particulate Matter] which affects the expression of SLC25A1 mRNA (PMID 36877189)
- [Vehicle Emissions results in increased abundance of Nitrogen Dioxide] which results in increased methylation of SLC25A28 gene (PMID 27448387)
- [Vehicle Emissions results in increased abundance of Particulate Matter] which results in decreased expression of SLC26A6 mRNA (PMID 36877189)
- 2-methyl-2H-pyrazole-3-carboxylic acid (2-methyl-4-o-tolylazophenyl)amide inhibits the reaction [Vehicle Emissions results in decreased expression of SLC29A1 mRNA] (PMID 28655636)
- [Vehicle Emissions co-treated with Vehicle Emissions analog] results in increased expression of SLC30A3 (PMID 17680010)
- [Vehicle Emissions results in increased abundance of Particulate Matter] which results in increased expression of SLC30A6 mRNA (PMID 36877189)
- [Vehicle Emissions results in increased abundance of Particulate Matter] which results in increased expression of SLC34A2 mRNA (PMID 36877189)
- 2-methyl-2H-pyrazole-3-carboxylic acid (2-methyl-4-o-tolylazophenyl)amide inhibits the reaction [Vehicle Emissions results in increased expression of SLC35A1 mRNA] (PMID 28655636)
- [Vehicle Emissions results in increased abundance of Particulate Matter] which results in increased expression of SLC35A3 mRNA (PMID 36877189)
- [Vehicle Emissions results in increased abundance of Particulate Matter] which results in decreased expression of SLC38A12 mRNA (PMID 36877189)
- [Vehicle Emissions results in increased abundance of Particulate Matter] which results in increased expression of SLC39A14 mRNA (PMID 36877189)
- 2-methyl-2H-pyrazole-3-carboxylic acid (2-methyl-4-o-tolylazophenyl)amide inhibits the reaction [Vehicle Emissions results in decreased expression of SLC39A9 mRNA] (PMID 28655636)
- [Vehicle Emissions results in increased abundance of Particulate Matter] which results in increased expression of SLC39A9 mRNA (PMID 36877189)
- 2-methyl-2H-pyrazole-3-carboxylic acid (2-methyl-4-o-tolylazophenyl)amide inhibits the reaction [Vehicle Emissions results in increased expression of SLC3A2 mRNA] (PMID 26621329)
- Dactinomycin inhibits the reaction [Vehicle Emissions results in increased expression of SLC3A2 mRNA] (PMID 26621329)
- Roscovitine inhibits the reaction [Vehicle Emissions results in increased expression of SLC3A2 mRNA] (PMID 26621329)
- [Vehicle Emissions results in increased abundance of Particulate Matter] which results in decreased expression of SLC43A3 mRNA (PMID 36877189)
- [Vehicle Emissions results in increased abundance of Particulate Matter] which results in increased expression of SLC45A4 mRNA (PMID 38156290)
- [Vehicle Emissions results in increased abundance of Particulate Matter] which results in increased expression of SLC4A7 mRNA (PMID 36877189)
- 2-methyl-2H-pyrazole-3-carboxylic acid (2-methyl-4-o-tolylazophenyl)amide inhibits the reaction [Vehicle Emissions results in increased expression of SLC50A1 mRNA] (PMID 28655636)
- [Vehicle Emissions results in increased abundance of Particulate Matter] which results in increased expression of SLC52A2 mRNA (PMID 36877189)
- [Vehicle Emissions results in increased abundance of Particulate Matter] which results in decreased expression of SLC67A1 mRNA (PMID 36877189)
- [[Vehicle Emissions results in increased abundance of Particulate Matter] which co-treated with Allergens] results in increased expression of SLC6A14 mRNA (PMID 38851342)
- [Vehicle Emissions results in increased abundance of Particulate Matter] which results in increased expression of SLC75A1 mRNA (PMID 36877189)
- [Vehicle Emissions results in increased abundance of Particulate Matter] which results in decreased expression of SLC7A2 mRNA (PMID 36877189)
- 2-methyl-2H-pyrazole-3-carboxylic acid (2-methyl-4-o-tolylazophenyl)amide inhibits the reaction [Vehicle Emissions results in increased expression of SLC7A5 mRNA] (PMID 26621329)
- Dactinomycin inhibits the reaction [Vehicle Emissions results in increased expression of SLC7A5 mRNA] (PMID 26621329)
- Roscovitine inhibits the reaction [Vehicle Emissions results in increased expression of SLC7A5 mRNA] (PMID 26621329)
- [Vehicle Emissions results in increased abundance of Particulate Matter] which results in increased expression of SLC9A6 mRNA (PMID 36877189)
- [Vehicle Emissions results in increased abundance of Particulate Matter] which results in decreased expression of SLC9B2 mRNA (PMID 36877189)
- 2-methyl-2H-pyrazole-3-carboxylic acid (2-methyl-4-o-tolylazophenyl)amide inhibits the reaction [Vehicle Emissions results in decreased expression of SLCO3A1 mRNA] (PMID 28655636)
- 2-methyl-2H-pyrazole-3-carboxylic acid (2-methyl-4-o-tolylazophenyl)amide inhibits the reaction [Vehicle Emissions results in increased expression of SLIRP mRNA] (PMID 28655636)
- [Vehicle Emissions results in increased abundance of Particulate Matter] which affects the expression of SLMAP mRNA (PMID 36877189)
- [Allergens co-treated with Vehicle Emissions] results in decreased expression of SMAD5 mRNA (PMID 27283384)
- [Vehicle Emissions results in increased abundance of Particulate Matter] which results in increased expression of SMAD7 mRNA (PMID 38156290)
- 2-methyl-2H-pyrazole-3-carboxylic acid (2-methyl-4-o-tolylazophenyl)amide inhibits the reaction [Vehicle Emissions results in increased expression of SMAP2 mRNA] (PMID 28655636)
- [Vehicle Emissions results in increased abundance of Particulate Matter] which results in increased expression of SMARCA4 mRNA (PMID 36877189)
- [Vehicle Emissions results in increased abundance of Particulate Matter] which results in decreased expression of SMG7 mRNA (PMID 36877189)
- 2-methyl-2H-pyrazole-3-carboxylic acid (2-methyl-4-o-tolylazophenyl)amide inhibits the reaction [Vehicle Emissions results in decreased expression of SMIM1 mRNA] (PMID 28655636)
- [Vehicle Emissions results in increased abundance of Particulate Matter] which results in increased expression of SMPD4 mRNA (PMID 36877189)
- 2-methyl-2H-pyrazole-3-carboxylic acid (2-methyl-4-o-tolylazophenyl)amide inhibits the reaction [Vehicle Emissions results in decreased expression of SNHG29 mRNA] (PMID 28655636)
- 2-methyl-2H-pyrazole-3-carboxylic acid (2-methyl-4-o-tolylazophenyl)amide inhibits the reaction [Vehicle Emissions results in increased expression of SNRPD2 mRNA] (PMID 28655636)
- [Vehicle Emissions results in increased abundance of Particulate Matter] which results in decreased expression of SNX9 mRNA (PMID 36877189)
- 2-methyl-2H-pyrazole-3-carboxylic acid (2-methyl-4-o-tolylazophenyl)amide inhibits the reaction [Vehicle Emissions results in decreased expression of SOCS2 mRNA] (PMID 28655636)
- Acetylcysteine inhibits the reaction [[Vehicle Emissions results in increased abundance of Particulate Matter] which results in increased expression of SOD1 protein] (PMID 28013216)
- oxidized-L-alpha-1-palmitoyl-2-arachidonoyl-sn-glycero-3-phosphorylcholine promotes the reaction [Vehicle Emissions affects the expression of SOD1 mRNA] (PMID 17655762)
- Vehicle Emissions promotes the reaction [oxidized-L-alpha-1-palmitoyl-2-arachidonoyl-sn-glycero-3-phosphorylcholine affects the expression of SOD1 mRNA] (PMID 17655762)
- [Vehicle Emissions results in increased abundance of Particulate Matter] which results in increased expression of SOD1 protein (PMID 28013216)
- [[Vehicle Emissions results in increased abundance of Soot] co-treated with [Air Pollutants results in increased abundance of [Sulfur Dioxide co-treated with Nitrogen Dioxide]]] results in increased expression of SOD3 mRNA (PMID 35736886)
- [Vehicle Emissions results in increased abundance of Soot] which results in increased expression of SOD3 mRNA (PMID 35736886)
- [Vehicle Emissions results in increased abundance of Particulate Matter] which results in increased expression of SORBS3 mRNA (PMID 36877189)
- [Vehicle Emissions results in increased abundance of Particulate Matter] which results in increased expression of SORCS2 mRNA (PMID 36877189)
- [Vehicle Emissions results in increased abundance of Particulate Matter] which results in increased expression of SOX6 mRNA (PMID 36877189)
- 2-methyl-2H-pyrazole-3-carboxylic acid (2-methyl-4-o-tolylazophenyl)amide inhibits the reaction [Vehicle Emissions results in decreased expression of SP140L mRNA] (PMID 28655636)
- [Vehicle Emissions results in increased abundance of Particulate Matter] which results in increased expression of SP140L mRNA (PMID 36877189)
- [Vehicle Emissions results in increased abundance of Particulate Matter] which results in increased expression of SPAG1 mRNA (PMID 36877189)
- 2-methyl-2H-pyrazole-3-carboxylic acid (2-methyl-4-o-tolylazophenyl)amide inhibits the reaction [Vehicle Emissions results in increased expression of SPAST mRNA] (PMID 28655636)
- 2-methyl-2H-pyrazole-3-carboxylic acid (2-methyl-4-o-tolylazophenyl)amide inhibits the reaction [Vehicle Emissions results in decreased expression of SPATS2L mRNA] (PMID 28655636)
- [Vehicle Emissions results in increased abundance of Particulate Matter] which results in increased expression of SPATS2L mRNA (PMID 36877189)
- [Vehicle Emissions results in increased abundance of Particulate Matter] which results in decreased expression of SPECC1 mRNA (PMID 36877189)
- [Vehicle Emissions results in increased abundance of Particulate Matter] which affects the expression of SPG11 mRNA (PMID 36877189)
- oxidized-L-alpha-1-palmitoyl-2-arachidonoyl-sn-glycero-3-phosphorylcholine promotes the reaction [Vehicle Emissions affects the expression of SPHK1 mRNA] (PMID 17655762)
- Vehicle Emissions promotes the reaction [oxidized-L-alpha-1-palmitoyl-2-arachidonoyl-sn-glycero-3-phosphorylcholine affects the expression of SPHK1 mRNA] (PMID 17655762)
- [[Vehicle Emissions results in decreased abundance of Particulate Matter] which co-treated with Allergens] results in increased expression of SPINK5 mRNA (PMID 38851342)
- [Vehicle Emissions results in increased abundance of Particulate Matter] inhibits the reaction [Allergens results in increased expression of SPRR3 mRNA] (PMID 38851342)
- [Vehicle Emissions results in increased abundance of Particulate Matter] which results in decreased expression of SPRY1 mRNA (PMID 38156290)
- [[Vehicle Emissions results in increased abundance of Air Pollutants] which results in increased abundance of Nitrogen Dioxide] which affects the methylation of SPSB4 gene (PMID 38573328)
- [[Vehicle Emissions results in increased abundance of Particulate Matter] which co-treated with Allergens] results in decreased expression of SPTAN1 mRNA (PMID 38851342)
- [Vehicle Emissions results in increased abundance of Particulate Matter] which results in decreased expression of SQLE mRNA (PMID 36877189)
- [Vehicle Emissions results in increased abundance of Particulate Matter] which results in decreased expression of SQOR mRNA (PMID 36877189)
- Acetylcysteine inhibits the reaction [[Vehicle Emissions results in increased abundance of Particulate Matter] which results in increased expression of SQSTM1 mRNA] (PMID 32525552)
- Ascorbic Acid inhibits the reaction [[Vehicle Emissions results in increased abundance of Particulate Matter] which results in increased expression of SQSTM1 mRNA] (PMID 32525552)
- oxidized-L-alpha-1-palmitoyl-2-arachidonoyl-sn-glycero-3-phosphorylcholine promotes the reaction [Vehicle Emissions affects the expression of SQSTM1 mRNA] (PMID 17655762)
- Vehicle Emissions promotes the reaction [oxidized-L-alpha-1-palmitoyl-2-arachidonoyl-sn-glycero-3-phosphorylcholine affects the expression of SQSTM1 mRNA] (PMID 17655762)
- [Vehicle Emissions results in increased abundance of Particulate Matter] which results in increased expression of SQSTM1 mRNA (PMID 32525552)
- [Vehicle Emissions results in increased abundance of Particulate Matter] which results in increased expression of SQSTM1 protein (PMID 28013216, 32525552)
- 2-methyl-2H-pyrazole-3-carboxylic acid (2-methyl-4-o-tolylazophenyl)amide inhibits the reaction [Vehicle Emissions results in decreased expression of SRA1 mRNA] (PMID 28655636)
- [Allergens co-treated with Vehicle Emissions] results in increased expression of SRC mRNA (PMID 27283384)
- 2-methyl-2H-pyrazole-3-carboxylic acid (2-methyl-4-o-tolylazophenyl)amide inhibits the reaction [Vehicle Emissions results in increased expression of SRP19 mRNA] (PMID 28655636)
- [Vehicle Emissions results in increased abundance of Particulate Matter] which results in decreased expression of SRPRA mRNA (PMID 36877189)
- [Vehicle Emissions results in increased abundance of Particulate Matter] which results in increased expression of SRSF2 mRNA (PMID 36877189)
- [Vehicle Emissions results in increased abundance of Particulate Matter] which results in increased expression of SRSF5 mRNA (PMID 36877189)
- 2-methyl-2H-pyrazole-3-carboxylic acid (2-methyl-4-o-tolylazophenyl)amide inhibits the reaction [Vehicle Emissions results in increased expression of SSR1 mRNA] (PMID 28655636)
- [Vehicle Emissions results in increased abundance of Particulate Matter] which results in decreased expression of SSR2 mRNA (PMID 36877189)
- [[Vehicle Emissions results in increased abundance of Particulate Matter] which co-treated with Allergens] results in decreased expression of SSUH2 mRNA (PMID 38851342)
- [Vehicle Emissions results in increased abundance of Particulate Matter] which results in decreased expression of ST3GAL4 mRNA (PMID 36877189)
- [Vehicle Emissions results in increased abundance of Particulate Matter] which results in increased expression of ST6GAL1 mRNA (PMID 36877189)
- 2-methyl-2H-pyrazole-3-carboxylic acid (2-methyl-4-o-tolylazophenyl)amide inhibits the reaction [Vehicle Emissions results in decreased expression of STAG3L1 mRNA] (PMID 28655636)
- [Vehicle Emissions results in increased abundance of Particulate Matter] which results in decreased expression of STARD3 mRNA (PMID 36877189)
- [Air Pollutants, Occupational results in increased abundance of Vehicle Emissions] which results in increased expression of STAT1 mRNA (PMID 27809917)
- [Allergens co-treated with Vehicle Emissions] results in increased expression of STAT2 mRNA (PMID 27283384)
- 4-((3-bromophenyl)amino)-6,7-dimethoxyquinazoline inhibits the reaction [Vehicle Emissions results in increased phosphorylation of STAT3 protein] (PMID 17028263)
- [Allergens co-treated with Vehicle Emissions] results in increased expression of STAT3 mRNA (PMID 27283384)
- Butylated Hydroxyanisole inhibits the reaction [Vehicle Emissions results in increased phosphorylation of STAT3 protein] (PMID 17028263)
- [Vehicle Emissions results in increased abundance of Particulate Matter] which affects the expression of STAT3 mRNA (PMID 36877189)
- Vehicle Emissions results in increased phosphorylation of and affects the localization of STAT3 protein (PMID 17028263)
- [Allergens co-treated with Vehicle Emissions] results in increased expression of STAT5A mRNA (PMID 27283384)
- [Vehicle Emissions results in increased abundance of Particulate Matter] which results in decreased expression of STAT5A mRNA (PMID 36877189)
- [Allergens co-treated with Vehicle Emissions] results in increased expression of STAT6 mRNA (PMID 27283384)
- [Vehicle Emissions results in increased abundance of Particulate Matter] which results in decreased expression of STAT6 mRNA (PMID 36877189)
- 2-methyl-2H-pyrazole-3-carboxylic acid (2-methyl-4-o-tolylazophenyl)amide inhibits the reaction [Vehicle Emissions results in decreased expression of STAU2 mRNA] (PMID 28655636)
- [Vehicle Emissions results in increased abundance of Particulate Matter] which results in decreased expression of STAU2 mRNA (PMID 36877189)
- [Vehicle Emissions results in increased abundance of Particulate Matter] which results in increased expression of STEAP2 mRNA (PMID 36877189)
- [Vehicle Emissions results in increased abundance of Particulate Matter] which results in increased expression of STK25 mRNA (PMID 36877189)
- [Vehicle Emissions results in increased abundance of Particulate Matter] which results in decreased expression of STRA6 mRNA (PMID 36877189)
- [Vehicle Emissions results in increased abundance of Particulate Matter] which results in increased expression of STRIP2 mRNA (PMID 36877189)
- [[Vehicle Emissions results in increased abundance of Air Pollutants] which results in increased abundance of Particulate Matter] which results in increased expression of STRN mRNA (PMID 29980036)
- [Vehicle Emissions results in increased abundance of Particulate Matter] which results in increased expression of STT3A mRNA (PMID 36877189)
- [Vehicle Emissions results in increased abundance of Particulate Matter] which results in increased expression of SUCLG2 mRNA (PMID 36877189)
- [Vehicle Emissions results in increased abundance of Particulate Matter] which results in increased expression of SUCO mRNA (PMID 36877189)
- [Vehicle Emissions results in increased abundance of Particulate Matter] which results in increased expression of SULF1 mRNA (PMID 36877189)
- [Vehicle Emissions results in increased abundance of Particulate Matter] which results in decreased expression of SULT1A3 mRNA (PMID 36877189)
- [Vehicle Emissions results in increased abundance of Particulate Matter] which results in decreased expression of SUN2 mRNA (PMID 36877189)
- 2-methyl-2H-pyrazole-3-carboxylic acid (2-methyl-4-o-tolylazophenyl)amide inhibits the reaction [Vehicle Emissions results in decreased expression of SURF2 mRNA] (PMID 28655636)
- [Vehicle Emissions results in increased abundance of Particulate Matter] which results in decreased expression of SUSD2 mRNA (PMID 38156290)
- [[Vehicle Emissions results in increased abundance of Air Pollutants] which results in increased abundance of Carbon Dioxide] which affects the expression of SYNCRIP mRNA (PMID 29980036)
- [[Vehicle Emissions results in increased abundance of Air Pollutants] which results in increased abundance of Particulate Matter] which affects the expression of SYNCRIP mRNA (PMID 29980036)
- [Vehicle Emissions results in increased abundance of Particulate Matter] which results in increased expression of SYNE2 mRNA (PMID 36877189)
- [Vehicle Emissions results in increased abundance of Particulate Matter] which results in increased expression of SZT2 mRNA (PMID 36877189)
- [Vehicle Emissions results in increased abundance of Particulate Matter] which results in increased expression of TACC2 mRNA (PMID 36877189)
- [Vehicle Emissions results in increased abundance of Particulate Matter] which results in increased expression of TAF6 mRNA (PMID 36877189)
- [Allergens co-treated with Vehicle Emissions] results in increased expression of TAP1 mRNA (PMID 27283384)
- [Vehicle Emissions results in increased abundance of Particulate Matter] which affects the expression of TARS1 mRNA (PMID 36877189)
- oxidized-L-alpha-1-palmitoyl-2-arachidonoyl-sn-glycero-3-phosphorylcholine promotes the reaction [Vehicle Emissions affects the expression of TAX1BP1 mRNA] (PMID 17655762)
- Vehicle Emissions promotes the reaction [oxidized-L-alpha-1-palmitoyl-2-arachidonoyl-sn-glycero-3-phosphorylcholine affects the expression of TAX1BP1 mRNA] (PMID 17655762)
- [Vehicle Emissions results in increased abundance of Particulate Matter] which results in increased expression of TBC1D3L mRNA (PMID 36877189)
- [Vehicle Emissions results in increased abundance of Particulate Matter] which results in decreased expression of TBX1 mRNA (PMID 36877189)
- [Allergens co-treated with Vehicle Emissions] results in decreased expression of TCF4 mRNA (PMID 27283384)
- [Vehicle Emissions results in increased abundance of Particulate Matter] which results in decreased expression of TCF7L2 mRNA (PMID 36877189)
- [Vehicle Emissions results in increased abundance of Particulate Matter] which results in decreased expression of TCIRG1 mRNA (PMID 36877189)
- oxidized-L-alpha-1-palmitoyl-2-arachidonoyl-sn-glycero-3-phosphorylcholine promotes the reaction [Vehicle Emissions affects the expression of TCP1 mRNA] (PMID 17655762)
- Vehicle Emissions promotes the reaction [oxidized-L-alpha-1-palmitoyl-2-arachidonoyl-sn-glycero-3-phosphorylcholine affects the expression of TCP1 mRNA] (PMID 17655762)
- 2-methyl-2H-pyrazole-3-carboxylic acid (2-methyl-4-o-tolylazophenyl)amide inhibits the reaction [Vehicle Emissions results in decreased expression of TDRP mRNA] (PMID 28655636)
- [Vehicle Emissions results in increased abundance of Particulate Matter] which results in increased expression of TEAD2 mRNA (PMID 36877189)
- 2-methyl-2H-pyrazole-3-carboxylic acid (2-methyl-4-o-tolylazophenyl)amide inhibits the reaction [Vehicle Emissions results in decreased expression of TEAD4 mRNA] (PMID 28655636)
- Acetylcysteine inhibits the reaction [[Vehicle Emissions results in increased abundance of Particulate Matter] which results in increased expression of TET1 protein] (PMID 31551408)
- [Vehicle Emissions results in increased abundance of Particulate Matter] which affects the expression of TET1 mRNA (PMID 29692198)
- [Vehicle Emissions results in increased abundance of Particulate Matter] which results in increased expression of TET1 protein (PMID 31551408)
- [Vehicle Emissions results in increased abundance of Particulate Matter] which affects the expression of TEX264 mRNA (PMID 36877189)
- [[Vehicle Emissions results in increased abundance of Particulate Matter] which co-treated with Allergens] results in decreased expression of TFF1 mRNA (PMID 38851342)
- [Vehicle Emissions results in increased abundance of Particulate Matter] which results in decreased expression of TFG mRNA (PMID 36877189)
- [Vehicle Emissions results in increased abundance of Particulate Matter] which results in increased expression of TFPI mRNA (PMID 36877189)
- N-(2(R)-2-(hydroxamidocarbonylmethyl)-4-methylpentanoyl)-L-tryptophan methylamide inhibits the reaction [Vehicle Emissions results in increased secretion of TGFA protein] (PMID 24555532)
- RTKI cpd inhibits the reaction [Vehicle Emissions results in increased secretion of TGFA protein] (PMID 24555532)
